tRNA (guanine-N(1)-)-methyltransferase (trmD, PA3743); also called M1G-methyltransferase, tRNA [GM37] methyltransferase

Organism: Pseudomonas aeruginosa PAO1
Location: Cytoplasm (Potential)
General function: Involved in RNA binding
Specific function: Specifically methylates guanosine-37 in various tRNAs

Reactions
Guanine37-in-tRNA + S-Adenosylmethionine => tRNA-Containing-N1-Methylguanine-37 + S-Adenosylhomocysteine + Hydrogen ion
Guanine9-in-tRNA + S-Adenosylmethionine => tRNA-Containing-N1-Methylguanine-9 + S-Adenosylhomocysteine + Hydrogen ion

Metabolites
S-Adenosylhomocysteine; S-Adenosylmethionine

Gene Ontology
Function: binding; catalytic activity; methyltransferase activity; nucleic acid binding; RNA binding; RNA methyltransferase activity; transferase activity; transferase activity, transferring one-carbon groups; tRNA (guanine) methyltransferase activity; tRNA (guanine-N1-)-methyltransferase activity; tRNA methyltransferase activity
Process: cellular macromolecule metabolic process; macromolecule metabolic process; metabolic process; ncRNA metabolic process; RNA metabolic process; tRNA metabolic process; tRNA processing